PROTEIN-N-UBIQUITYL-LYSINE (cpd27821) in ModelSEED biochemistry

formula C8H16N3O2R3, charge 2; SMILES *[NH2+]CC(=O)NCCCC[C@H]([NH2+]*)C(*)=O

Synonyms: Cullin-N-NEDD8-yl-L-Lysine; PROTEIN-N-SAMP-LYSINE; UBIQUITIN-CALMODULIN; a [cullin]-N6-[NEDD8-protein]-yl-L-lysine; a [protein]-N6-monoubiquitinyl-L-lysine; an N6-SAMP-[protein]-L-lysine; an N6-ubiquitinyl-[calmodulin]-L-lysine22

MetaCyc Cullin-N-NEDD8-yl-L-Lysine, PROTEIN-N-SAMP-LYSINE, PROTEIN-N-UBIQUITYL-LYSINE

Formed in:
- ATP + Protein-L-lysine + Ubiquitins <=> PPi + AMP + PROTEIN-N-UBIQUITYL-LYSINE (rxn27404, EC 6.3.2.19)
- Protein-L-lysine + S-ubiquitinyl-UCP-RBR-E3-L-cysteine <=> H+ + L-Cysteine-Desulfurases + PROTEIN-N-UBIQUITYL-LYSINE (rxn41876)
- Protein-L-lysine + S-ubiquitinyl-E3-independent-E2-Cys <=> H+ + L-Cysteine-Desulfurases + PROTEIN-N-UBIQUITYL-LYSINE (rxn42877, EC 2.3.2.24)
- BCCP-monomers + S-ubiquitinyl-UCP-E2-L-cysteine <=> H+ + L-Cysteine-Desulfurases + PROTEIN-N-UBIQUITYL-LYSINE (rxn43019, EC 2.3.2.n)
- Protein-L-lysine + S-ubiquitinyl-UAP-E1-L-cysteine <=> H+ + L-Cysteine-Desulfurases + PROTEIN-N-UBIQUITYL-LYSINE (rxn43152)
- Protein-L-lysine + S-ubiquitinyl-UCP-E2-L-cysteine <=> H+ + L-Cysteine-Desulfurases + PROTEIN-N-UBIQUITYL-LYSINE (rxn43851, EC 2.3.2.27, 2.3.2.31)
- Protein-L-lysine + S-ubiquitinyl-HECT-E3-UCP-L-cysteine <=> H+ + L-Cysteine-Desulfurases + PROTEIN-N-UBIQUITYL-LYSINE (rxn45705)
- BCCP-monomers + S-NEDD8-yl-NEDD8-E2-L-cysteine <=> H+ + L-Cysteine-Desulfurases + PROTEIN-N-UBIQUITYL-LYSINE (rxn46509, EC 2.3.2.32)
- Protein-L-lysine + S-SAMP-SAP-E1-L-cysteine <=> H+ + L-Cysteine-Desulfurases + PROTEIN-N-UBIQUITYL-LYSINE (rxn47606)
Consumed in:
- H2O + PROTEIN-N-UBIQUITYL-LYSINE <=> N-Alkylglycine + Protein-L-lysine (rxn43491, EC 3.4.19.12, 3.4.19.15)